Pathway figure: Pathway enrichment analysis of primary human lung cell secretory proteins with decreased abundance in response to PC
Paper: Petroleum coke exposure leads to altered secretome profiles in human lung models. JA Caruso, et al. Hum Exp Toxicol. ;37(11):1215-1232. PMC6853184, F5
Possible Homo sapiens genes, matched automatically to the figure's text: MMP1, MMP9, MMP12, ELANE, NID1, MMP2, MMP3, MMP7, MMP19, CDH1, ADAMTS6, ADAMTS4, ADAMTS5, MMP14, MMP15, CD44, ADAM10, ADAM15, CTSS, PLG, CTSC, EMP1, KLK7
Possible Mus musculus genes, matched automatically to the figure's text: Mmp9, Mmp12, Elane, Nid1, Mmp2, Mmp3, Mmp7, Mmp19, Cdh1, Adamts6, Adamts4, Adamts5, Mmp14, Mmp15, Cd44, Mp, Adam10, Adam15, sc, Ctss, Plg, Ctsc, Mmp10, Emp1, Ctsk, Klk7

Caption: Pathway enrichment analysis of primary human lung cell secretory proteins with decreased abundance in response to PC. “Extracellular Matrix Organization” was the most highly significant pathway in this reactome analysis (FDR < 5 × 10−4) of EpiAirway cells, with a majority of the protein hits within the “Degradation of the Extracellular Matrix” subgroup (depicted here). Positive hits are highlighted in purple, and non-hits include proteins (green boxes) and protein complexes (blue boxes). PC: petroleum coke; FDR: false discovery rate.
